# TGFBR3
Type: protein
Organism: Homo sapiens
Identifier: Q03167
Protein name: Transforming growth factor beta receptor type 3

Curated causal relations that act on it:
- TGFB2 (Transforming growth factor beta-2 proprotein) up-regulates TGFBR3 by binding.
  Evidence (PMID 10746731; Homo sapiens): Betaglycan binds tgf-b isoforms with high affinity and increases the functional interaction between tgf-b and its type ii and type i signalling receptors.
- CREB5 (Cyclic AMP-responsive element-binding protein 5) increases the expression of TGFBR3 by transcriptional regulation (indirect).
  Evidence (PMID 21132541; Homo sapiens, HCE-7 cell): Our result verified CREB5 biological regulation module in the upstream of frontal cortex of HIVE-control patients (MAPKAPK3 activation; DGKG, LY96, TNFRSF11B inhibition) and downstream (ATP6V0E1, CFB, DGKG, MX1, TGFBR3 activation; LGALS3BP, RASGRP3, RDX, STAT1 inhibition),
- INHA (Inhibin alpha chain) down-regulates TGFBR3 by binding.
  Evidence (PMID 10746731; Homo sapiens): Type iii tgf-beta receptor, betaglycan, can function as an inhibin co-receptor with actrii. Betaglycan binds inhibin with high affinity and enhances binding in cells co-expressing actrii and betaglycan. ability of betaglycan to facilitate inhibin antagonism of activin